ITGAL (integrin subunit alpha L)
Homo sapiens, PhosphoSitePlus regulatory sites

Protein type: Cell adhesion; Cell surface; Membrane protein, integral; Motility/polarity/chemotaxis
UniProt: P20701

Modified sites with a known effect (1):
- S1165 phosphorylation: LHEKDSEsGGGKD__ | function: activity, induced; molecular association, regulation; intracellular localization; phosphorylation | process: cell motility, induced; cell adhesion, induced; cytoskeletal reorganization; cell adhesion, altered | protein binding: 14-3-3 beta (induced); FLNA (disrupted); ICAM1 (induced); ACTN1 (induced); talin 1 (induced) | note: induces phosphorylation of T758 of ITGB2, regulates localization of alpha actinin | PMID 16301335; 29903913
